Possible Homo sapiens genes, matched automatically to the figure's text: PDC, COCH, GALC

Caption: Bacterial SA catabolic pathways. SA catabolic enzymes from SYK-6 and DSM 12444 and gallic acid catabolic enzymes from KT2440 are indicated by orange, green, and purple, respectively. Abbreviations: SA, syringic acid; 3MGA, 3-O-methylgallic acid; PDC, 2-pyrone-4,6-dicarboxylic acid; CHMOD, 4-carboxy-2-hydroxy-6-methoxy-6-oxohexa-2,4-dienoic acid; CHMA, 4-carboxy-2-hydroxymuconic acid; OMA, 4-oxalomesaconic acid; KCH, 2-keto-4-carboxy-3-hexenedioic acid; CHA, 4-carboxy-4-hydroxy-2-oxoadipic acid. Enzymes: DesA, H4folate-dependent SA O-demethylase; LigAB, protocatechuic acid 4,5-dioxygenase α and β subunit; LigA2B2, aromatic ring-opening dioxygenase α and β subunit; DesZ, 3MGA 3,4-dioxygenase; LigM, H4folate-dependent VA/3MGA O-demethylase; DmtS, O-demethylase; LigI, PDC hydrolase; DesC and DesD, CHMOD methylesterase; DesB and GalA, gallic acid dioxygenase; LigU and GalD, OMA tautomerase; LigJ and GalB, KCH hydratase; LigK and GalC, CHA aldolase
Paper: Catabolic System of Syringic Acid, a Key Intermediate
of Lignin-Derived Aromatic Compounds, via a Novel Linear Pathway in Pseudomonas sp. NGC7. Zen Ookawa, et al. J Agric Food Chem. 2025 Jul 16;73(30). PMC12314914, F1
Pathway figure: Bacterial SA catabolic pathways
